The HlyC/CorC (HCC) Family (TC 9.A.40)
======================================

Transporter Classification Database family. Class 9: Incompletely Characterized Transport Systems; subclass 9.A: Recognized transporters of unknown biochemical mechanism. 17 transport systems.

9.A.40.1.1  has been moved to 1.C.126.1.1
Substrates: molecule

9.A.40.1.2  has been moved to 1.C.126.1.2
Substrates: cobalt(2+)

9.A.40.1.3  has been moved to 1.C.126.1.3

9.A.40.1.4  has been moved to 1.C.126.1.4

9.A.40.1.5  has been moved to 9.A.40.3.5
Substrates: monoatomic dication, magnesium(2+)

9.A.40.1.6  has been moved to 9.A.40.3.6

9.A.40.2.1  has been moved to 1.C.126.1.5

9.A.40.2.2  has been moved to 1.C.126.1.6
Substrates: molecule

9.A.40.2.3  has been moved to 1.C.126.1.7

9.A.40.2.4  has been moved to 1.C.126.1.8
Substrates: cobalt(2+)

9.A.40.3.1  has been moved to 1.A.112.1.1
Substrates: magnesium(2+)

9.A.40.3.2  has been moved to 1.A.112.1.2
Substrates: magnesium(2+), metal cation

9.A.40.3.3  has been moved to 1.A.112.1.3
Substrates: metal cation

9.A.40.3.4  has been moved to 1.A.112.1.4
Substrates: magnesium(2+), metal cation

9.A.40.3.5  has been moved to 1.A.112.1.5

9.A.40.3.6  has been moved to 1.A.112.1.6

9.A.40.3.7  has been moved to 1.A.112.1.7